Insights into the multi-target actions of ferulic acid in acute lung injury/acute respiratory distress syndrome
Ferulic Acid: A Review of Pharmacology, Toxicology, and Therapeutic Effects on Pulmonary Diseases. Yiman Zhai, et al. Int J Mol Sci. 2023 May;24(9). PMC10178416, F5

Insights into the multi-target actions of ferulic acid in acute lung injury/acute respiratory distress syndrome. Ferulic acid (FA) can directly target TLR4 and inhibit the TLR4/NF-κB pathway, decreasing the expression of phospho-NF-κB and downstream inflammatory mediators. Moreover, FA inhibits the expression of MAPK signaling pathway-related proteins. Additionally, ethyl ferulate improves acute lung injury/acute respiratory distress syndrome (ALI/ARDS) in an AMPK/Nrf2-dependent manner. AMPK: adenosine monophosphate-activated protein kinase; HO-1: heme oxygenase-1; MAPK: mitogen-activated protein kinase; Nrf2: nuclear factor erythroid-2-related factor-2; TLR4: toll-like receptor4.

Possible Homo sapiens genes, matched automatically to the figure's text: IRF6, TLR4, PRKAA1, PRKAA2, PRKAB1, PRKAB2, PRKAG1, PRKAG2, PRKAG3, HMOX1, GABPA, NFE2L2, IKBKB, NFKB1, MAPK1, MAPK3, MAPK11, MAPK12, MAPK13, MAPK14, MAPK8, MAPK9, MAPK10, EPHB2, CRK, AIMP2, GRAP2, AHSA1, POLDIP2, IL1B, IL6, TNF
